Pathway figure: Scheme illustrating the IL-10 signaling pathway
Paper: The Regulatory Role of IL-10 in Neurodegenerative Diseases. Chiara Porro, et al. Biomolecules. 2020 Jul;10(7):1017. PMC7407888, Figure 1
Possible Homo sapiens genes, matched automatically to the figure's text: TYK2, STAT3, SOCS3
